Pathway nodes for (a) P
Interaction with Soil Bacteria Affects the Growth and Amino Acid Content of Piriformospora indica. Jorge A. Leyva-Rojas, et al. Molecules. 2020 Feb;25(3):572. PMC7038203, F6

Pathway nodes for (a) P. indica-A. chroococcum and (b) P. indica-S. anulatus interactions. Matched pathways were obtained according to p and pathway impact values from PEA and PTA algorithms, respectively, using a pathway library of a model microorganism. (1) Nitrogen metabolic pathway and (2) Ala, Asp, and Glu metabolism as the most important matched pathways, according to the pathway library within the KEGG database. Compound colors within the pathway: Light blue (metabolite not included in current analysis but used as background for PEA), from yellow to red (metabolites included in current analysis with different significance levels, yellow least, red most significant.
